SPT20 regulon
Saccharomyces cerevisiae S288c, YEASTRACT+

Systematic name: YOL148C
Product: Spt20p
Targets: 1940 genes: 0 with DNA binding evidence, 1940 with expression evidence, 0 with both
Sign: positive means that the factor raises the gene's expression

Microarray analysis - WT vs TF Deletion (indirect evidence; Reimand 2010, PMID 20385592). Strain BY4741; S288C; R1158. Condition: Standard YPD conditions Dataset ewxtracted from The Longhorn Array Database (LAD). Transcription factor gene deletion. Genes negatively regulated (683):
PAU8, RXT2, YBR099C, TFC1, MEC1, TYR1, SSE2, YBR190W, AIM4, KTR4, DER1, ERV15, OM14, RIB5, UBX7, MAL33, HMLALPHA1, FYV5, PEX34, KTA1, SPS22, POF1, DCC1, BUD3, PGS1,
CIT2, DFP3, ADP1, PET18, YCR022C, PHO87, MATALPHA2, YCR041W, ATG15, AHC2, TRX3, OST4, ENT1, NOP14, ARF2, RDI1, RPL41B, STF1, EXP1, GET3, BUG1, SRP14, UBX3, YDL086W, IDP1,
UBC9, YDL034W, RPN4, ATP16, TRP1, PST2, ARO3, KRS1, ENA2, VMS1, MAK21, OCA6, SLU7, BMH2, SPO71, TRS85, MTC5, YDR131C, UBC1, SDH4, REF2, RAV2, GTB1, MET32, CHL4,
YDR278C, MRX10, SUM1, RAD34, SWR1, MSN5, KEI1, FRQ1, DYN2, SSN2, YDR455C, PKH3, PEX29, VPS3, GRX2, API2, YDR544C, YEL073C, TIM9, YEL014C, UBC8, VAB2, YEA4, CHO1, MXR1,
ACA1, CAJ1, HMF1, SER3, UTP7, LDM1, MET6, SHC1, GLE2, SLX8, YCK3, MAG1, DDI1, SCC4, DNF1, RAD3, YFL063W, LAM5, IES1, WWM1, SEC4, YFR006W, YFH7, FAB1, MET10,
YFR035C, CDC26, KEG1, BNA6, COS12, ZIP2, BRR6, EMC4, YGL230C, OST5, YGL218W, KIP3, SIP2, CHC1, POX1, MDS3, YGL188C, STR3, ATG1, LYS5, HUL5, YGL140C, MRM2, YGL109W, DST1,
YGL039W, TRP5, PDR1, MPO1, POP6, TPC1, ASK10, CLD1, PHB1, PEX4, YGR164W, QCR9, RSM27, PHB2, SDA1, MGA1, RAD2, YGR273C, ERV29, MAL12, COS6, PAU13, DFP4, QCR10, SOD2,
ARG4, MYO1, KSP1, TRA1, BIG1, ERP5, YHR112C, KEL1, PRP8, YHR180W, GND1, AIM46, YHR210C, YHR217C, VTH1, NIT1, SMU2, POT1, GUT2, RRD1, TPM2, YIL102C, AIM19, CAB2, DFG10,
HIS6, SNL1, MPH1, MET28, FLO11, YIR042C, YIR043C, UBP12, RFA3, BBC1, TMA22, YJR023C, UTR1, YJR079W, TMH11, CPA2, PXP2, MET5, THI11, YJR157W, COS5, YJR162C, PAU16, OXP1, EAP1,
TOR2, MIA40, SDS22, TPK3, MCR1, SDH3, TGL1, CTK1, SSH4, YKL123W, YKL107W, APE1, YKL097C, YKL069W, SPC42, RGT1, SFT1, DID4, VPS1, OSH6, FPT1, SPO14, YKR033C, DID2, YKR047W,
DYN1, GPT2, YKR070W, SIS2, AIM29, ECM4, DAD2, UBP11, BAS1, YLL065W, AYT1, YLL053C, ATG10, PAU17, DPS1, SSL1, TEN1, LOT6, UBR2, SMF3, YLR036C, COX12, RIC1, FCF2, FYV7,
XYL2, RGR1, GAL2, ARP6, SUL2, NYV1, IOC2, APC9, CDC45, TML25, DCN1, DPH6, RMP1, PEP3, ASP3-2, ASP3-3, ASP3-4, VTA1, MDL1, ATG26, PBA1, YKE2, COQ9, HRD3, CDC123,
CPR6, YLR217W, YLR225C, EST1, LIP2, VPS34, CSC1, ERF2, IRC20, SSP120, NDL1, HSP60, VPS63, YPT6, BOP2, PIG1, SMD2, DBP9, YSH1, YLR279W, RSO55, PUT7, YLR287C, YHC1, IMH1,
SPH1, SGD1, NIT3, ATG33, SMC6, VAC14, REH1, YLR400W, SEI1, VIP1, CDC73, ATG23, SEC39, YLR456W, ERG13, TUB3, NDI1, CTK3, SEC65, VPS9, RAD10, UTP14, YML083C, COG8, DAK1,
ORC1, TEM1, MFT1, HUG1, SML1, CMP2, CYB2, RSE1, VPS71, SRC1, YML6, APT1, RAD33, MRPL39, TRM12, GLO1, YPT7, MVP1, HXT2, BUD22, MSS1, CSI1, YMR027W, TAP42, FAR8,
RSF1, RCH1, ARA2, CSM3, FAR3, AAC1, SAM37, ARG7, VPS20, YTA12, MTG1, ATP25, EUC1, GID8, CIN4, YMR141C, ATG16, MLH1, ALD2, YMR172C-A, FPY1, SSO2, GCV2, SPG5, MRPL24,
ICY1, ROT1, INP1, ERG12, DML1, MRPL44, ORA1, TAF7, FUS2, RNA1, DFG5, ADG3, CUE1, RRN9, GPI12, RIT1, YKU70, HSH155, ABZ2, DYN3, UBP15, GLC8, ELP6, YMR315W, YNL337W,
COS1, SNZ2, THI12, RPD3, BXI1, CLA4, RFC3, SEC21, YNL285W, YNL276C, SEC2, ALP1, LTO1, DSL1, LAP3, YNL228W, JJJ1, SQS1, VID27, YNL194C, RHO5, BNI5, IBD2, CBK1, RPC31,
SPC98, TOM70, NST1, YNL089C, END3, SAL1, PMS1, TPM1, YDJ1, SLM2, LAP2, BOP3, BDP1, NCE103, SIW14, DOM34, ATG3, LRO1, SNF12, YNR025C, ZNG1, MVD1, ESF2, BIO5, MAN2,
YNR077C, FRE7, MSN1, MSB4, YOL107W, HMI1, HAL9, MPD2, SDH5, NBA1, NUF2, ARG1, YOL050C, RRT8, PEX15, NTG2, NGL1, SMC5, GAS5, MIM1, YOL024W, ESC8, HRD1, MDM12, PFA4,
DNL4, TSR3, SGT2, SLG1, AUS1, YOR015W, PET127, YOR019W, HSP10, SFM1, DDL1, YOR024W, EXO1, CKB2, YOR041C, YOR050C, ETT1, SGT1, LPL1, YOR062C, SGO1, UFE1, SKI7, ARF3, AZF1,
CIM1, GCY1, YOR131C, LSC1, YOR146W, YOR170W, MPC54, PEX27, TOA1, LIP5, BFR1, SAS5, AIM41, YOR218C, ODC2, DFR1, ESA1, DGA1, ENV9, TMA16, OSW1, HNT3, RPN8, GPN2, YOR268C,
RFM1, FSH3, RDL1, YOR292C, UAF30, YOR300W, CPA1, ISW2, GNT1, TFB6, GDS1, PRE10, PIP2, FIT2, FIT3, YOR387C, ATP15, KEL3, YPL261C, YPL257W, SRP68, HSP82, CET1, SAR1, LEA1,
SRP72, IPL1, PGC1, YPL205C, DDC1, MIY2, POS5, MF(ALPHA)1, UIP4, MRN1, CTI6, SPT14, NIP100, PEP4, RAD53, PRP46, PPT2, MKK2, ISU1, TAF14, TFB2, VPS30, YPL113C, CAR1, CQD1,
DPC25, ATG21, MSY1, GLR1, YPL077C, YPL071C, VPS28, MFM1, GRX5, LCL1, LEE1, KTR6, ARL3, ELC1, VPS16, SSN3, MRX11, YPL039W, MET31, YPL035C, YFS1, SUV3, RMI1, CTF19, CHL1,
TFC8, NCR1, SNF8, HAT1, YPR003C, YPR012W, CMR3, RLF2, CCL1, ATH1, YPR027C, MSF1, YPR059C, HOS1, LTP1, YPR084W, SYT1, YPR096C, TMH18, RPN7, MRD1, YPR126C, ANT1, SPN1, NCA2,
YAL037W, TFC3, OSH1, YAR061W, YAR069C, YBL109W, ECM21, MAP2, TEL1, YBL083C, YBL062W, PSY4, URA7, STU1, RRN10, UGA2, IPP1, OLA1, PDX3, ATP3, GIP1, REB1, YBR062C, TIP1, ALY2,
ICS3, PSF2, YJL068C, BNA3, MAD2, HXT12, YAL069W, YFL013W-A

Microarray analysis - WT vs TF Deletion (indirect evidence; Reimand 2010, PMID 20385592). Strain BY4741; S288C; R1158. Condition: Standard YPD conditions Dataset ewxtracted from The Longhorn Array Database (LAD). Transcription factor gene deletion. Genes positively regulated (1257):
YBR089W, PHO3, PHO5, YMC2, CYC8, TKL2, SHE3, MAK5, SUP45, ADH5, MRPS9, APD1, RIB7, AMN1, TOS1, SEC66, SWD3, EHT1, RPS6B, YPC1, YBR184W, GDT1, RPS9B, RPL21A, YBR197C,
PDB1, ROT2, SWC5, AAG1, ERT1, ALG7, GPX2, RRT2, ENP1, ARO4, YPT10, TSC10, SLM6, EFM2, RIF1, PAF1, SSH1, YBR287W, APM3, PHO89, CHA1, EMC1, PDI1, YCL041C, GLK1,
SRO9, GFD2, HIS4, FUS1, LDB16, PGK1, RBP95, YCR018C-A, YCR023C, PMP1, RPS14A, ELO2, RRP43, RRT12, ARE1, PWP2, HCM1, RSA4, TUP1, YCR087W, YCR087C-A, CDC39, YDL242W, BRE4, SSB1,
YDL228C, RRI1, HEM3, TRM8, RPL35A, VMA1, PAR32, YDL163W, DHH1, RPC53, YDL144C, CCT4, RPL35B, YDL129W, VCX1, YDL124W, TRM3, RRP42, NSE4, YDL096C, PMT1, SUB2, RPS16B, RPL13A, RPP1A,
RPL31A, BDF2, PEX19, RPS29B, SLC1, LHP1, YDL050C, PRM7, YDL038C, BSC1, ARP2, YDL023C, GPD1, TSC13, NOP1, YDL012C, YRB1, SOK1, SNQ2, RPL4B, YDR015C, DAS2, YDR029W, MRH1, YDR034C-A,
HEM12, TPI1, PST1, EMC10, RPS13, IPT1, SNF11, TPS2, SED1, STN1, RRP1, RLI1, TVP15, ARX1, STE5, VBA4, TRM1, INO2, YDR133C, CCW22, CTH1, GIR2, ENT5, YDR154C, RPA14,
YDR157W, HOM2, HMO1, RSM24, NGG1, CDC1, PLP1, ATC1, UPS3, SND1, YDR187C, CCT6, YDR209C, CPP2, GCD6, UPC2, YDR222W, HTB1, HTA1, ADK1, LYS4, PRP42, SEC26, AMD2, PEX5,
MNN10, HSP78, HEL2, CCC2, YDR274C, TLD1, PMP3, PHM6, SRP101, SSD1, SUR2, BFR2, PRO1, GPI11, RSC3, GIC2, TFB1, HIM1, ASP1, MRPL35, UTP4, YSP2, GPI8, MRX8, MRPS28,
FCF1, YDR340W, HXT7, HXT6, HXT3, MRP1, TRR1, TRP4, BCP1, ESC2, CDC40, MOR1, ARO10, RPP2B, ATO3, EFT2, SAC7, UBA2, YDR396W, NCB2, UTP5, RPB7, ADE8, RRP17, YDR413C,
RPL12B, HKR1, TIF35, NPL3, YDR433W, RPS18A, PFA5, MFA1, RPL27B, SNF1, PHO8, VPS60, ITR1, PLM2, PSP1, GNP1, YDR509W, STL1, YRF1-1, CAN1, PRB1, HAT2, RPL12A, GLY1, YEL045C,
GDA1, RAD23, ANP1, HYP2, VMA3, SNU13, PXP1, PMP2, MNN1, PMI40, NUG1, PAC2, NTF2, TIR1, GPA2, GCD11, EDC2, ARB1, PHM8, SAH1, ERG28, TPA1, HIS1, FCY2, RPL34A,
FCY21, FCY22, GPP2, VHR2, RNR1, VTC1, ALD5, RPS24A, RAD51, RPS8B, SSA4, KAP123, SHO1, YER119C-A, DSE1, RSP5, NSA2, LCP5, SAK1, COM2, RPS26B, YER138W-A, COX15, FTR1, UBP3,
YER152C, MYG1, COG3, PAB1, BCK2, BRR2, BMH1, ISC10, YRF1-2, YFL067W, YFL066C, YFL064C, AAD6, ALR2, SWP82, RGD2, SEC53, TUB2, RPO41, RPL22B, MIL1, HAC1, AGX1, STE2, FRS2,
GAT1, YFL019C, YFL015C, BLM10, VTC2, SPB4, SAD1, GCN20, CSS2, CDC14, RPL2A, PHO4, SAP155, MRX20, CNN1, PRE4, RPN12, HXK1, YFR056C, IRC7, HXK2, RAI1, GUS1, YGL239C, CSE1,
VRG4, SDT1, NCS6, SPT16, YGL199C, IME4, RPS26A, ROK1, ARI1, RPL9A, RPL1B, CEG1, SOH1, RPS2, NAB2, PRP43, COQ8, TAF6, MLC1, RPL28, SRM1, MIY3, DBP3, HNM1, AFT1,
SDS23, OLE1, ERV14, PRM8, YGL052W, MST27, TIF4632, RPT6, HEM2, OCH1, AGA2, RPL24A, RPL30, SCW11, CWH41, PGD1, STT3, PUF4, ERG4, PMA1, CDH1, EFM5, PEX31, VMA7, DPC29,
MTL1, THG1, YGR026W, RPS25A, TIM21, RPL26B, YGR035C, KSS1, BUD9, RME1, YGR054W, ART5, PAC10, YGR079W, RPL11B, PIL1, PDC6, UTP22, VAS1, NOP7, VOA1, CLB1, CLB6, YGR111W, RPS23A,
COG2, MEP1, YGR122W, YGR122C-A, PPT1, ASN2, UTP8, YGR130C, LSB1, TPO2, SKN1, ENP2, NAT2, RPL24B, CYS4, CHO2, NSR1, YGR160W, TIF4631, ERG1, YGR176W, ATF2, PBP1, RNR4, HGH1,
CRH1, YGR190C, HIP1, SKI6, YPP1, ADE3, MVB12, YGR210C, ZPR1, RPS0A, GPI1, TOS2, YGR228W, YHB1, MIC26, PFK1, YAP1802, NOP19, PUP2, ENO1, YGR259C, TNA1, MES1, YGR265W, FOL2,
HUA1, SCW4, YHL050C, EFM1, SBP1, RPL8A, GUT1, GOS1, OCA5, WSC4, RIM101, YHL026C, OPI1, RPS20, PRS3, YAP3, YHL008C, STE20, YHL005C, MRP4, LAG1, RPL14B, GPA1, TIM10, ERG11,
TDA3, RPL27A, VPS29, DED81, YHR020W, THR1, SLT2, RRM3, ERC1, RRF1, NCP1, INM1, YHK8, FSH1, GIC1, HTD2, DYS1, RRP4, TRM5, PCL5, NOP10, OSH3, YHR078W, GAR1, HXT4,
HXT1, HXT5, SBE22, APE4, DMA1, SET1, MSH1, YHS7, FUR1, ARP1, YHR131C, IGO2, NSG1, WSS1, YCK1, SPL2, ARO9, YHR140W, RPL42B, DSE2, YHR145C, CRP1, SKG6, MTC6, SPO12,
MPC2, SOL3, MTG2, DBP8, NMD3, ENO2, OYE2, PFS1, LNP1, EGD2, UTP9, RIX1, RPN10, PPX1, RPS4B, MNL1, SET5, FLO5, YHR213W, YHR214W, YHR214W-A, PHO12, IMD2, YHR218W, YHR219W,
YIL177C, AIM20, RPL40A, CCT2, AXL2, RPL16A, ASG1, MET18, RRT14, SIM1, QDR2, RPI1, RHO3, HPM1, MOB1, ICE2, SDS3, THS1, SEC28, RPN2, SER33, RPS24B, YIL060W, YIL059C, GPP1,
RPL34B, MMF1, SYG1, AGE2, APQ12, BCY1, ULP2, TIM44, RPL2B, BAR1, MNT3, TIR3, DOT5, FAA3, SGN1, DSN1, STS1, YAP5, YVH1, YJL225C, YJL213W, OPT1, ACO2, PHO90, ELO1,
YJL193W, RPS22A, RBH1, RPL17B, YJL169W, SET2, TPK1, CIS3, FAR1, VPS35, DAS1, RPA34, SFH5, TIF2, RPS21B, GCD14, MTC1, ALB1, YJL118W, PHO86, CCT7, GZF3, YJL107C, GSH1, CCT3,
VTC4, RPC17, NOP9, YJL009W, CCT8, OST1, AVT1, SUI2, YJR015W, ILV3, RBH2, TAH11, ANB1, CYC1, KCH1, RPA12, CCT5, LIA1, YJR071W, CDC11, SOD1, ECM27, RPS5, YJR124C, RSF2,
EFM3, NMD5, RPS4A, HMS2, BAT2, URA1, PTK1, ACP1, DPH2, SPE1, FAS1, PRS1, RPL17A, MRP49, PIR1, PIR3, ELF1, RPS27A, SRP102, YKL153W, GPM1, PMU1, PGM1, RRN3, OAC1,
PRR1, RAD27, KTI12, CWP2, CWP1, BUD2, CUE2, VMA5, MUD2, FBA1, TMA19, YKL053W, ASK1, SFK1, PHD1, PTM1, IXR1, YKL030W, MAE1, TFA1, TCD2, URA6, SWD2, MRT4, LAC1,
RPL14A, AUR1, MRPL13, YKR012C, PRY2, RPC37, GCN3, UTH1, PLN1, YSR3, RPS21A, TIF1, UTP30, KTR2, LAS1, RPF2, MRPL20, TGL4, SRP40, PTR2, RPL40B, YLL066C, YCT1, FRE6, COF1,
RPL8B, ENT4, SSA2, KNS1, COX19, SOF1, PSR1, DRS1, NOC3, PAM18, MEU1, SDO1, RPL15A, AFB1, YLR041W, NFG1, PDC1, RPS0B, ERG3, SHM2, FRS1, RPL22A, BUD28, PER33, RFU1,
EMP70, ICT1, ERG27, AHP1, CCW12, YPS1, YPS3, ZRT2, SPE4, STM1, YLR152C, ACS2, CBF5, SAM1, NCW2, NOP56, ENT2, SEC13, FRE1, THI7, MAP1, YEF3, YLR257W, RED1, RPS28B,
CTS1, GSP1, EXG1, CDA2, NMA1, JIP3, MID2, RPS25B, YLR334C, RPP0, FKS1, GAS2, RPL26A, KAP95, DIC1, YLR349W, ORM2, TAL1, ILV5, RSC2, ADE13, ELO3, YLR374C, STP3, YLR379W,
RPS29A, COX8, AFG2, BDF1, DUS4, RPL31B, INA1, PUN1, IMD3, DIF1, CAR2, RPS1A, VMA6, RPL6B, FPR4, LEU3, SST2, GAB1, YLR464W, YRF1-4, YML133C, ERO1, PGA3, PHO84, NAB6,
VAN1, TAF8, DAT1, COQ5, URA5, HMG1, FPR3, RPL6A, RPS1B, IMD4, SUR7, GSF2, USA1, YOX1, YML018C, TRM9, ERG6, PLB2, ERG5, MRPL3, HOF1, MSN2, CCS1, MCM1, YMR046W-A,
FET3, MOT3, ADH3, NPL6, UTP15, LAF1, ILV2, ASC1, ADE17, RPL15B, PKR1, RPL13B, NDE1, TIF34, YMR158C-A, EAR1, DDR48, YMR173W-A, PFK2, EFR3, GAS3, GUA1, RNH1, RPL20A, ZRC1,
FAA4, RKR1, HOR7, MLO1, RSN1, SCS7, ADE4, ADH2, YMR304C-A, SCW10, GAS1, NIP1, DIA1, FET4, YMR321C, YRF1-6, PEX6, EGT2, VNX1, RPS19B, RPL18B, TOS6, ERG24, LYP1, GIS2,
VPS75, ADE12, PPN2, SSB2, SPS18, WHI3, YNL190W, YNL170W, YGP1, YNL146W, AAH1, NCS2, DBP2, YNL109W, YNL108C, RPS7B, MKS1, RPL16B, FKH2, RPL9B, SUN4, YNL058C, YNL057W, PBI2, PYP1,
URK1, PHO91, YNR014W, SMM1, ACC1, TIM23, RCF2, YNR021W, MRPL50, HUB1, AGA1, NOG2, HOL1, YNR061C, DSE4, ENB1, GRE2, YOL150C, RIB4, PPM2, PFK27, ALR1, RPL25, MDH2, TRM11,
HRP1, RPS19A, RPL18A, SHR5, ZEO1, YOL106W, WSC3, NDJ1, IZH4, WRS1, YPQ1, ADH1, BRX1, GPD2, NOP12, RPS15, RPP2A, PRE6, TAT2, TOS7, YOL014W, YOL013W-A, PLB3, RCL1, CSI2,
TIR4, TIR2, STD1, NOB1, RPL3, NRT1, RKI1, RPS7A, YOR097C, AFI1, DED1, YOR225W, ISU2, WTM1, RPL33B, ABP140, CLP1, VPH1, FSF1, YOR283W, RRG7, MCH5, YOR309C, NOP58, RPL20B,
SFG1, PMT3, ALA1, YOR342C, ALD4, YOR385W, FEX1, ERR2, SAM4, DIP5, THI21, YAH1, YPL251W, RPL36B, YPL245W, YPL238C, SUI3, NSL1, SSO1, FAS2, FLC1, RPL1A, PUS1, RPL7B, YPL197C,
SVS1, YPL142C, UME1, RPL5, TBF1, IDI1, BEM3, SEC62, NOG1, SSU1, RLM1, MOT1, RPS9A, RPL21B, HTC1, SUR1, DIG1, YPL044C, EGD1, PMA2, SVL3, VTC3, SWI1, HST2, LSP1,
YPR002C-A, RPA135, TIF6, YOP1, VMA13, TIF5, RPL43A, YPR044C, ATG11, ARO7, SPE3, FHL1, PIN3, BDH1, ECM1, FLC2, AIM2, GCV3, PTA1, ERV46, CDC24, CLN3, CYC3, CDC19, RBG1,
FUN19, POP5, PRP45, GIP4, SNC1, FRT2, SAW1, MAK16, PMT2, ATS1, TPD3, CYS3, SPO7, FUN14, ERP2, SSA1, EFB1, NUP60, SWD1, RFA1, SEN34, ADE1, KIN3, UIP3, KTD1,
PRM9, MST28, SWH1, YAR062W, YAR064W, PHO11, YAR075W, YBL113C, YBL111C, YBL107W-A, RTG3, YBL100C, YBL096C, MRX3, ROX3, RPL32, RPL23A, YBL081W, YBL077W, ILS1, RPS8A, YBL070C, AST1, PRS4, FUI1,
HEK2, YBL028C, RPL19B, NCL1, RFT1, FUS3, ALK2, LDB7, HTB2, RER2, RCR1, HHT1, MNN2, YBR027C, YPK3, RPL4A, EDS1, HMT1, RPS11B, YRO2, PRP6, ORC2, BAP2, TAT1, YBR071W,
PFF1, ECM33, RPG1, TEC1, RPL19A, IST2, POL30, KHA1, TAX4, PRY3, UTP18, NUP82, GYP6, MHP1, NSP1, TAD2, YAR009C, YCL019W, YDR034C-C, YDR098C-A, YDR170W-A, YDR210C-C, YDR210W-A, YDR316W-A, YDR365W-B,
YDR365W-A, LYS20, YER138C, YER137C-A, YER159C-A, YGR038C-A, YGR038C-B, YAR010C, YGR027W-A, YGR109W-B, YGR109W-A, YGR161C-C, YJR027W, YJR028W, YJR026W, YLR035C-A, YLR157C-A, YLR227W-A, YLR256W-A, YLR410W-A, YML040W, YMR045C, GIP2, YNL284C-A, YNL054W-A,
YOL103W-B, YOL103W-A, YOR142W-B, YOR192C-A, YOR343W-B, YOR343W-A, YPL257W-A, YPL257W-B, YPR137C-A, YBL005W-A, YBR012W-A, YBL101W-A, YBL101W-B, YBR012W-B, YCL020W, YDR261W-A, YDR261W-B, YFL002W-B, YGR161W-A, YGR161W-B, YHR214C-B, YHR214C-C, YJR029W, YLR410W-B, YML045W-A,
YMR046C, YMR050C, YMR051C, YOR192C-B, YPR158W-B, YIL082W, YLL044W
